Reaction: 3-Phenylpropionyl-alpha-hydroxyglycine = glyoxylate + 3-Phenylpropanamide
Not balanced or not checked.

The same reaction in each source database:
- SABIO-RK: 3-Phenylpropionyl-alpha-hydroxyglycine = Glyoxylate + 3-Phenylpropanamide

Names: ureidoglycolate lyase
EC numbers: 4.3.2.3 (ureidoglycolate lyase)
Source identifiers: SABIO-RK 15746
MetaNetX MNXR195132
